MNXR207234: reaction in the MetaNetX namespace

Reaction: hydrogencarbonate (MNXM1094693) [side 1] + S-Glutathionyl-Ethacrynic-Acid (MNXM1372797) [side 1] + chenodeoxycholate (MNXM727182) [side 2] = hydrogencarbonate (MNXM1094693) [side 2] + S-Glutathionyl-Ethacrynic-Acid (MNXM1372797) [side 2] + chenodeoxycholate (MNXM727182) [side 1]
Mass and charge balanced. Transport between compartments.
Compounds:
- hydrogencarbonate (MNXM1094693; chebi:17544), CHO3, charge -1, SMILES [H]OC(=O)[O-]
- S-Glutathionyl-Ethacrynic-Acid (MNXM1372797; vmhM:HC02201), C23H25Cl2N3O9S, charge -1, SMILES C=C(CC)C(=O)C1=C(Cl)C(Cl)=C(OCC(=O)SC[C@H](N=C([O-])CCC(N)C([O])=O)C(O)=NCC(=O)O)C=C1
- chenodeoxycholate (MNXM727182; chebi:36234), C24H39O4, charge -1, SMILES C[C@H](CCC(=O)[O-])[C@H]1CC[C@H]2[C@@H]3[C@H](O)C[C@@H]4C[C@H](O)CC[C@]4(C)[C@H]3CC[C@]12C

The same reaction in each source database:
- VMH r2159: Bicarbonate [cytosol] + chenodeoxycholate [extracellular] + S-Glutathionyl-Ethacrynic-Acid [cytosol] => Bicarbonate [extracellular] + chenodeoxycholate [cytosol] + S-Glutathionyl-Ethacrynic-Acid [extracellular]
